# The Type 9 Secretory System (T9SS) Family (TC 2.A.130)

Transporter Classification Database family. Class 2: Electrochemical Potential-driven Transporters; subclass 2.A: Porters (uniporters, symporters, antiporters).

The Type 9 Secretory System (T9SS) Family

The type 9 secretion system (T9SS) is a protein export pathway in bacteria of the Gram-negative Fibrobacteres-Chlorobi-Bacteroidetes superphylum and is an essential determinant of pathogenicity in severe periodontal disease. The central element of the T9SS is a protein-conducting translocon located in the bacterial outer membrane. Using cryo-electron microscopy, Lauber et al. 2018 provided structural evidence that the translocon is the T9SS protein SprA. SprA forms a large (36-strand) single polypeptide transmembrane β-barrel. The barrel pore is capped on the extracellular end, but has a lateral opening to the external membrane surface. Structures of SprA bound to different components of the T9SS showed that partner proteins control access to the lateral opening and to the periplasmic end of the pore. The SprA porin has a distinctive architecture that uses an alternating access mechanism in which the two ends of the protein-conducting channel are open at different times in response to the proton motive force (pmf).

T9SS substrates can be small or large (100–650 kDa). The latter are multi-domain proteins that fold in the periplasm before being exported through the outer membrane translocon. Substrates are targeted to the translocon by means of a ~100 aa C-terminal folded signal domain (CTD). Distinct type A, type B and type C CTDs differ in the T9SS components required for their export, but all have 5 regions of homology, A, B, C, D and E (Lauber et al. 2018; Paillat et al. 2023).

The Bacteroidete T9SS contains at least 15 proteins. GldK, GldL, GldM and GldN form a trans-periplasmic motor complex that is thought to use the inner membrane pmf to drive secretion at the outer membrane. PorQ, PorU, PorV and PorZ form a cell surface-exposed attachment complex that proteolytically removes the substrate CTD following transport and covalently links some substrate proteins to a lipopolysaccharide anchor. A pool of PorV proteins in the outer membrane may shuttle substrate proteins from the translocon to the attachment complex (Lauber et al. 2018). The phylum Bacteroidetes is large and diverse, with rapid gliding motility and the ability to digest macromolecules associated with many genera and species. A novel protein secretion system, the Por secretion system (PorSS; Type IX secretions system (T9SS)), has been identified in two members of the phylum, the gliding bacterium Flavobacterium johnsoniae and the nonmotile oral pathogen Porphyromonas gingivalis (McBride and Zhu 2013).

The components of the T9SS complex are not similar in sequence to those of other well-studied bacterial secretion systems. The F. johnsoniae T9SS genes are a subset of the gliding motility genes, suggesting a role for the secretory system in motility. F. johnsoniae T9SS is needed for assembly of the gliding motility apparatus and for secretion of a chitinase, and the P. gingivalis T9SS is involved in secretion of gingipain protease virulence factors. Comparative analysis of 37 genomes of members of the phylum Bacteroidetes revealed the widespread occurrence of gliding motility genes and T9SS genes. Genes associated with other bacterial protein secretion systems were less common. It has been suggested that gliding motility is common among bacteria. Microscopic observations confirmed that organisms previously described as nonmotile, including Croceibacter atlanticus, 'Gramella forsetii,' Paludibacter propionicigenes, Riemerella anatipestifer, and Robiginitalea biformata, exhibit gliding motility. Three genes (gldA, gldF and gldG) that encode an apparent ATP-binding cassette transporter required for F. johnsoniae gliding were absent from two related gliding bacteria, suggesting that this transporter is not central to gliding motility (McBride and Zhu 2013).

The type IX secretion system (T9SS) is a multiprotein machine distributed in Bacteroidota and responsible for the secretion of various proteins across the outer membrane. Secreted effectors can be either delivered into the medium or anchored to the cell surface (Paillat et al. 2023). The T9SS is composed of a transenvelope complex consisting of proton-motive force-dependent motors connected to a membrane-associated ring and outer membrane translocons, and a cell-surface anchoring complex that processes effectors once translocated. The T9SS is involved in pathogenesis, metal acquisition, carbohydrate degradation, S-layer biogenesis and gliding motility. This broad spectrum of functions is linked to a highly versatile repertoire of effectors including metallophores, enzymes, toxins and adhesins, that all possess specific signatures to be recruited and transported by the apparatus. The review (Paillat et al. 2023) summarizes the recent knowledge on T9SS substrate secretion signals, transport, processing and activities.

The core subunits of the T9SS can be categorized into three subcomplexes: the PorLM/GldLM rotary motor, the PorKN/GldKN outer membrane-associated structure and the Sov/SprA translocon (see Fig. 1 in Paillat et al. 2023). A number of additional subunits could be associated with these subcomplexes such as GldO and GldJ associated with the GldKN complex in Flavobacterium, and the PorV outer membrane β-barrel and Plug proteins that bind the Sov/SprA translocon.

The transport reaction believed to be catalyzed by the T9SS, energized by the pmf, is:

Folded protein (periplasm) → Folded protein (extrenal medium).